Candidate Homo sapiens genes, from OCR of the figure and alias matching: MAL, SLC25A13, OMP, SLC6A12

Caption: Recent use of unbiased pathway models () have revealed an important multidimensional character to nutritional metabolomics. Differences in plasma metabolite profiles in individuals with impaired glucose tolerance and normal glucose tolerance were associated with transporters functioning in mitochondrial/cytoplasmic balance of NAD+ and NADH (SLC25A13), and with cell membrane transporters involved in amino acid transport (System A and System L) and osmotic regulation (SLC6A12). In this schematic representation based upon the KEGG human metabolic pathway map, the plasma metabolome (bottom) is linked to KEGG biochemical pathways in the cytoplasm (middle) through System A, System L and SLC6A12, and a subset of metabolites in the cytoplasm is linked to the mitochondrial matrix though the glutamate-aspartate transporter (SCL25A13). Based upon findings of Deo et al (). Some metabolites are not labeled due to lack of space.
Paper: Nutritional metabolomics: Progress in addressing complexity in diet and health. Dean P. Jones, et al. Annu Rev Nutr. ;32:183-202. PMC4031100, Figure 3
Pathway figure: Nutritional metabolomics: Progress in addressing complexity in diet and health
